ModelSEED biochemistry: EC 7.2.2

4 reactions.

H2O [inside] + ATP [inside] + Cu(I) [inside] => ADP [inside] + Phosphate [inside] + H+ [inside] + Cu(I) [outside]
  unnamed reaction, rxn40890; EC 7.2.2.f; dG'0 -6.3 +/- 0.1 kcal/mol (eQuilibrator); MetaCyc RXN-14455, TRANS-RXN0-207; Rhea 25792, 25793, 25794, 25795
H2O [inside] + ATP [inside] + Cytochromes-CL-Red [outside] => ADP [inside] + Phosphate [inside] + H+ [inside] + Cytochromes-CL-Red [inside]
  unnamed reaction, rxn41239; EC 7.2.2.k; dG'0 -6.3 +/- 0.1 kcal/mol (eQuilibrator); MetaCyc 3.6.3.34-RXN
H2O [outside] + ATP [outside] + Cu2+ [outside] => ADP [outside] + Phosphate [outside] + Cu2+ [inside] + H+ [outside]
  unnamed reaction, rxn47783; EC 7.2.2.g; dG'0 -6.3 +/- 0.1 kcal/mol (eQuilibrator); MetaCyc TRANS-RXN-178
H2O [outside] + ATP [outside] + Cd2+ [outside] => ADP [outside] + Phosphate [outside] + H+ [outside] + Cd2+ [inside]
  unnamed reaction, rxn44288; EC 7.2.2.2; dG'0 -6.3 +/- 0.1 kcal/mol (eQuilibrator); MetaCyc 3.6.3.46-RXN